Pathway figure: Current model for lipoic acid synthesis and utilization in E
Paper: Biotin and Lipoic Acid: Synthesis, Attachment and Regulation. John E. Cronan. EcoSal Plus. ;6(1):10.1128/ecosalplus.ESP-0001-2012. PMC4233344, Figure 10
Possible Homo sapiens genes, matched automatically to the figure's text: SCGB1D2, LIPA

Caption: Current model for lipoic acid synthesis and utilization in E. coli. The rounded rectangle denotes an E. coli cell. Exogenous lipoic acid or octanoic acid enter by diffusion and are attached to the 2-oxo acid lipoyl domains and to H protein by LplA. The domains modified with exogenously derived octanoate can be converted to lipoyl domains by LipA, although this is probably not a reaction of physiological significance because high levels of octanoic acid are required for significant modification by this route. In contrast LplA-catalyzed attachment of lipoate is very efficient and provides a salvage or scavenging pathway for utilization of exogenous lipoic acid and seems likely to be physiologically significant. The major (and probably sole) route of lipoic acid synthesis is LipB-catalyzed transfer of octanoate from octanoyl-ACP to the 2-oxo acid lipoyl domains and H protein followed by LipA-catalyzed sulfur insertion to give lipoate.
